# little elongation complex subunit 2
KEGG ortholog K26144
Symbol: ICE2

[Functional classification]
KEGG Orthology (KO) > Brite Hierarchies > Protein families: genetic information processing > Transcription machinery
Transcription machinery > Eukaryotic type > RNA polymerase II system > Other transcription-related factors > Little elongation complex (LEC)

[Genes in model organisms]
Homo sapiens (human): ICE2
Mus musculus (house mouse): Ice2
Rattus norvegicus (rat): Ice2
Danio rerio (zebrafish): ice2

[References]
Smith ER et al. The little elongation complex regulates small nuclear RNA transcription. Mol Cell 44:954-65 (2011) doi:10.1016/j.molcel.2011.12.008
